Relations of Homo sapiens EIF2AK3 in HumanCyc, through Pathway Commons
The pairs below are inferred automatically from reactions and complexes. Any citations are for those, not for the pair itself.

EIF2AK3 catalyses a step that follows the step catalysed by OGA [PMID 11788610].